RHEA:48036: a globoside Gb4Cer (d18:1(4E)) + H2O = a globoside Gb3Cer (d18:1(4E)) + N-acetyl-beta-D-galactosamine

Left side:
- a globoside Gb4Cer (d18:1(4E)) [N-acetyl-β-D-galactosaminyl-(1→3)-α-D-galactosyl-(1→4)-β-D-galactosyl-(1→4)-β-D-glucosylceramide]: CHEBI:18259; formula C45H79N2O23R, charge 0; SMILES *C(=O)N[C@@H](CO[C@@H]1O[C@H](CO)[C@@H](O[C@@H]2O[C@H](CO)[C@H](O[C@H]3O[C@H](CO)[C@H](O)[C@H](O[C@@H]4O[C@H](CO)[C@H](O)[C@H](O)[C@H]4NC(C)=O)[C@H]3O)[C@H](O)[C@H]2O)[C@H](O)[C@H]1O)[C@H](O)/C=C/CCCCCCCCCCCCC
- H2O [water]: CHEBI:15377; formula H2O, charge 0; SMILES O
Right side:
- a globoside Gb3Cer (d18:1(4E)) [α-D-galactosyl-(1→4)-β-D-galactosyl-(1→4)-β-D-glucosylceramide]: CHEBI:18313; formula C37H66NO18R, charge 0; SMILES *C(=O)N[C@@H](CO[C@@H]1O[C@H](CO)[C@@H](O[C@@H]2O[C@H](CO)[C@H](O[C@H]3O[C@H](CO)[C@H](O)[C@H](O)[C@H]3O)[C@H](O)[C@H]2O)[C@H](O)[C@H]1O)[C@H](O)/C=C/CCCCCCCCCCCCC
- N-acetyl-beta-D-galactosamine [N-acetyl-β-D-galactosamine]: CHEBI:28497; formula C8H15NO6, charge 0; SMILES CC(=O)N[C@@H]1[C@@H](O)[C@@H](O)[C@@H](CO)O[C@H]1O
Reaction SMILES (left to right): *C(=O)N[C@@H](CO[C@@H]1O[C@H](CO)[C@@H](O[C@@H]2O[C@H](CO)[C@H](O[C@H]3O[C@H](CO)[C@H](O)[C@H](O[C@@H]4O[C@H](CO)[C@H](O)[C@H](O)[C@H]4NC(C)=O)[C@H]3O)[C@H](O)[C@H]2O)[C@H](O)[C@H]1O)[C@H](O)/C=C/CCCCCCCCCCCCC.[H]O[H]>>*C(=O)N[C@@H](CO[C@@H]1O[C@H](CO)[C@@H](O[C@@H]2O[C@H](CO)[C@H](O[C@H]3O[C@H](CO)[C@H](O)[C@H](O)[C@H]3O)[C@H](O)[C@H]2O)[C@H](O)[C@H]1O)[C@H](O)/C=C/CCCCCCCCCCCCC.CC(=O)N[C@@H]1[C@@H](O)[C@@H](O)[C@@H](CO)O[C@H]1O
Status: approved, chemically balanced.
Specific form of: a globoside Gb4Cer + H2O = a globoside Gb3Cer + N-acetyl-beta-D-galactosamine (RHEA:48040)

Enzymes curated in Swiss-Prot (10 proteins, 7 organisms):
- Homo sapiens (Human): HEXA, Beta-hexosaminidase subunit alpha (P06865; physiological direction left-to-right; experimental; PMID:4346630); HEXB, Beta-hexosaminidase subunit beta (P07686; physiological direction left-to-right; experimental; PMID:4346630, PMID:2147031)
- Bos taurus (Bovine): HEXA, Beta-hexosaminidase subunit alpha (Q0V8R6; physiological direction left-to-right; by similarity)
- Felis catus (Cat) (Felis silvestris catus): HEXB, Beta-hexosaminidase subunit beta (P49614; physiological direction left-to-right; by similarity)
- Mus musculus (Mouse): Hexb, Beta-hexosaminidase subunit beta (P20060; physiological direction left-to-right; by similarity); Hexa, Beta-hexosaminidase subunit alpha (P29416; physiological direction left-to-right; by similarity)
- Pongo abelii (Sumatran orangutan) (Pongo pygmaeus abelii): HEXA, Beta-hexosaminidase subunit alpha (Q5RC84; physiological direction left-to-right; by similarity)
- Rattus norvegicus (Rat): Hexa, Beta-hexosaminidase subunit alpha (Q641X3; physiological direction left-to-right; by similarity); Hexb, Beta-hexosaminidase subunit beta (Q6AXR4; physiological direction left-to-right; by similarity)
- Sus scrofa (Pig): HEXB, Beta-hexosaminidase subunit beta (Q29548; physiological direction left-to-right; by similarity)
